# β-phosphoglucomutase (Putative beta-phosphoglucomutase, ycjU, UniProt P77366)

Organism: Escherichia coli K-12
EC: 5.4.2.6

## Function
Involved in beta-phosphoglucomutase activity. Reversible transformation of glucose 6-phosphate and beta-glucose 1-phosphate.

## Reactions catalysed
β-D-Glucose 6-phosphate => β-D-glucose 1-phosphate